MNXR135313: reaction in the MetaNetX namespace

Reaction: Formylisoglutamate = 3-(4-oxo-4,5-dihydro-1H-imidazol-5-yl)propanoic acid + H2O
Not balanced or not checked.
Compounds:
- Formylisoglutamate (MNXM11594; seedM:cpd12741)
- 3-(4-oxo-4,5-dihydro-1H-imidazol-5-yl)propanoic acid (MNXM1372141; chebi:27384), C6H8N2O3, charge 0, SMILES O=C(O)CCC1NC=NC1=O
- H2O (WATER; mnx:WATER), H2O, charge 0, SMILES [H]O[H]

The same reaction in each source database:
- ModelSEED rxn06637: H2O + 4-Imidazolone-5-propanoate = Formylisoglutamate
